Organism: Homo sapiens

Regulation collected from pathway and interaction resources:
- NR1H3 (Oxysterols receptor LXR-alpha) induces transcription of [this gene product] [ExTRI, NTNU.Curated; PMID 24335393]
- TFE3 (Transcription factor E3) induces transcription of [this gene product] [GOA; PMID 21209915]
- VDR (Vitamin D3 receptor) induces transcription of [this gene product] [ExTRI, NTNU.Curated; PMID 24335393]
- Binding partners, no direction known: [this gene product] [HINT, HPRD; PMID 16804942, 7642552]

Intercellular roles and location: intracellular

Target: SULT1C2
Identifier: O00338
Protein name: Sulfotransferase 1C2